Relations of Homo sapiens KRT27 in Comparative Toxicogenomics Database, through Pathway Commons
This database curates links between chemicals and genes. Its gene-to-gene pairs are inferred by rule, often only because both genes are linked to the same chemical, so the cited papers may not show a direct effect.

KRT27 is affected by 2,3,7,8-tetrachlorodibenzodioxine [PMID 23152189]; Arsenic [PMID 21291286, 32525701]; Arsenic Trioxide [PMID 25419056]; CGP 52608 [PMID 28238834]; Lactic Acid [PMID 30851411]; aflatoxin B1 [PMID 27153756]; beauvericin [PMID 32407736]; benzo[a]pyrene [PMID 27901495]; bisphenol A [PMID 31601247]; enniatin [PMID 32407736]; fulvestrant [PMID 31601247]; valproic acid [PMID 29154799].
KRT27 is in a complex with RORA.